MNXR102667: PI345P3P 18 0 18 0

Reaction: Pail345p hs 18 0 18 0 (MNXM147549) + H2O (WATER) = Pail45p hs 18 0 18 0 (MNXM147561) + phosphate (MNXM9)
Not balanced or not checked.
Compounds:
- Pail345p hs 18 0 18 0 (MNXM147549; biggM:pail345p_hs_18_0_18_0)
- H2O (WATER; mnx:WATER), H2O, charge 0, SMILES [H]O[H]
- Pail45p hs 18 0 18 0 (MNXM147561; biggM:pail45p_hs_18_0_18_0)
- phosphate (MNXM9; chebi:43474), HO4P, charge -2, SMILES [H]OP(=O)([O-])[O-]

The same reaction in each source database:
- BiGG PI345P3P_18_0_18_0 (PI345P3P 18 0 18 0): Phosphate + Pail45p hs 18 0 18 0[c] = H2O H2O + Pail345p hs 18 0 18 0[c]
